Band heterotopia
KEGG disease H02785
Category: Congenital malformation

Band heterotopia (BH) is a brain malformation caused by a failed migration of cortical neurons during development. Clinical symptoms vary in severity of intellectual disability and may be associated with epileptic disorders. It has been reported that mutations in EML1 cause this disease. The EML1 protein is a member of the microtubule-associated proteins family, playing an important role in microtubule assembly and stabilization as well as in mitotic spindle formation in interphase.

## Genes
  EML1 (EMAP like 1)

## Parent group
  Neuronal migration disorder

## Classification
  Human diseases in ICD-11 classification > 20 Developmental anomalies > Multiple developmental anomalies or syndromes > LD20  Syndromes with central nervous system anomalies as a major feature

## Cross-references
  ICD-11: LD20.Y
  MeSH: D054221
  OMIM: 600348

## References
  Kielar M et al. Mutations in Eml1 lead to ectopic progenitors and neuronal heterotopia in mouse and human. Nat Neurosci 17:923-33 (2014) doi:10.1038/nn.3729
  Shaheen R et al. The genetic landscape of familial congenital hydrocephalus. Ann Neurol 81:890-897 (2017) doi:10.1002/ana.24964
  Markus F et al. A novel missense variant in the EML1 gene associated with bilateral ribbon-like subcortical heterotopia leads to ciliary defects. J Hum Genet 66:1159-1167 (2021) doi:10.1038/s10038-021-00947-5
